Candidate Homo sapiens genes, from OCR of the figure and alias matching: ADAM33, PIK3CA, PIK3CB, PIK3CD, PIK3CG, PIK3R3, PIK3R4, PIK3R5, PIK3R6, PIK3R1, PIK3R2, AKT1, AKT2, AKT3, MTOR, ZHX2, ARAF, BRAF, RAF1, MAP2K1, MAP2K2, BCL2, EIF2AK3, EPHB2, MAPK1, MAPK3

Caption: Graphical summary of the potential signaling pathways involved in the role of constitutive expression of ADAM33 in VSMCs for maintaining a proliferative phenotype of airway VSMCs. ADAM33, a disintegrin and metalloproteinase-33; VSMCs, vascular smooth muscle cells; p-, phosphorylated.
Paper: Silencing a disintegrin and metalloproteinase-33 attenuates the proliferation of vascular smooth muscle cells via PI3K/AKT pathway: Implications in the pathogenesis of airway vascular remodeling. Fang Yan, et al. Mol Med Rep. 2021 Jul;24(1):502. PMC8134872, F9
Pathway figure: Silencing a disintegrin and metalloproteinase-33 attenuates the proliferation of vascular smooth muscle cells via PI3K/AKT pathway: Implications in the pathogenesis of airway vascular remodeling
